Curated chemical-gene interactions, Comparative Toxicogenomics Database
Organism: Rattus norvegicus

Interactions in context:
- GK protein results in increased metabolism of the compound (PMID 9606984)
- the compound promotes the reaction [[GK protein results in increased metabolism of Glycerol] which results in increased chemical synthesis of alpha-glycerophosphoric acid] (PMID 9606984)

Compound: monoacetin (MeSH C038923)
